Selenocysteinyl-tRNA(Sec) biosynthesis in Homo sapiens (Human)

Class: Aminoacyl-tRNA biosynthesis

Sub-pathway: L-seryl-tRNA(Sec) from L-serine and tRNA(Sec)
Step 1 of 1: Serine--tRNA ligase, cytoplasmic, gene SARS1, UniProt P49591, EC 6.1.1.11
  tRNA(Ser) + L-serine + ATP = L-seryl-tRNA(Ser) + AMP + diphosphate + H(+) [RHEA:12292] PMID:22353712, PMID:24095058, PMID:26433229, PMID:28236339, PMID:9431993, PMID:34570399, PMID:36041817
  tRNA(Sec) + L-serine + ATP = L-seryl-tRNA(Sec) + AMP + diphosphate + H(+) [RHEA:42580] PMID:22353712, PMID:24095058, PMID:26433229, PMID:28236339, PMID:9431993, PMID:34570399
  Location: Cytoplasm. Nucleus
  Function: Catalyzes the attachment of serine to tRNA(Ser) in a two-step reaction: serine is first activated by ATP to form Ser-AMP and then transferred to the acceptor end of tRNA(Ser) (PubMed:22353712, PubMed:24095058, PubMed:26433229, PubMed:28236339, PubMed:34570399, PubMed:36041817, PubMed:9431993). Is probably also able to aminoacylate tRNA(Sec) with serine, to form the misacylated tRNA L-seryl-tRNA(Sec), which will be further converted into selenocysteinyl-tRNA(Sec) (PubMed:26433229, PubMed:28236339, PubMed:34570399, PubMed:9431993). In the nucleus, binds to the VEGFA core promoter and prevents MYC binding and transcriptional activation by MYC (PubMed:24940000). Recruits SIRT2 to the VEGFA promoter, promoting deacetylation of histone H4 at 'Lys-16' (H4K16). Thereby, inhibits the production of VEGFA and sprouting angiogenesis mediated by VEGFA (PubMed:19423847, PubMed:19423848, PubMed:24940000).
Step 1 of 1: Serine--tRNA ligase, mitochondrial, gene SARS2, UniProt Q9NP81, EC 6.1.1.11
  tRNA(Ser) + L-serine + ATP = L-seryl-tRNA(Ser) + AMP + diphosphate + H(+) [RHEA:12292]
  tRNA(Sec) + L-serine + ATP = L-seryl-tRNA(Sec) + AMP + diphosphate + H(+) [RHEA:42580]
  Location: Mitochondrion matrix

Sub-pathway: selenocysteinyl-tRNA(Sec) from L-seryl-tRNA(Sec) (archaeal/eukaryal route)
Step 1 of 2: L-seryl-tRNA(Sec) kinase, gene PSTK, UniProt Q8IV42, EC 2.7.1.164
  L-seryl-tRNA(Sec) + ATP = O-phospho-L-seryl-tRNA(Sec) + ADP [RHEA:25037]
  Cofactors: Mg(2+)
  Function: Specifically phosphorylates seryl-tRNA(Sec) to O-phosphoseryl-tRNA(Sec), an activated intermediate for selenocysteine biosynthesis. No activity with other tRNAs has been detected.
  Evidence for the pathway: by similarity
Step 2 of 2: O-phosphoseryl-tRNA(Sec) selenium transferase, gene SEPSECS, UniProt Q9HD40, EC 2.9.1.2
  O-phospho-L-seryl-tRNA(Sec) + selenophosphate + H2O = L-selenocysteinyl-tRNA(Sec) + 2 phosphate [RHEA:25041] PMID:17142313
  Cofactors: pyridoxal 5'-phosphate
  Location: Cytoplasm
  Function: Converts O-phosphoseryl-tRNA(Sec) to selenocysteinyl-tRNA(Sec) required for selenoprotein biosynthesis.
  Evidence for the pathway: experimental (PMID:17142313)
